Pathway figure: Protein-protein interaction network of hsa-miR-126-5p-related differentially expressed genes
Paper: Bioinformatics analysis to determine the prognostic value and prospective pathway signaling of miR-126 in non-small cell lung cancer. Zichen Jiao, et al. Ann Transl Med. 2020 Dec;8(24):1639. PMC7812220, Figure 8
Possible Homo sapiens genes, matched automatically to the figure's text: SCN4B, SLIT2, DSP, MFAP4, MYZAP, SNTN, OGN, AQP4, MME, EMP1, LRRK2, FMO3, MMP13, RGS18, LIFR, MMP10, CALCRL, EDNRB, RXFP1, ZFP36, PROK2, FAP, PALMD, TLR4, STX11, PPBP, P2RY13, RGS17, FHL2, PTGS2, GJB2, AKAP12, KLF2, PGC, SCEL, TMPRSS4, SELE, SOX17, PTPRB, NCAPG, MGAM, FOXF1, EMCN, CA3, FUT3, CLEC14A, HMMR, CAV2, CDCA7, MELK, KIF14, GKN2, ANLN

Caption: Protein-protein interaction network of hsa-miR-126-5p-related differentially expressed genes. The lines represent interaction between nodes, that is, interaction between proteins. Colored nodes: query proteins and first shell of interactors; white nodes: second shell of interactors; empty nodes: proteins of unknown 3D structure; filled nodes: some 3D structures known or predicted. DEGs, differentially expressed genes.
